ginkgolide B
Type: natural product

Targets:
5-HT3A [HTR3A] (channel blocker, non-selective; pIC50 3.1; human; PMID 21505038)
5-HT3AB [HTR3A|HTR3B] (channel blocker, non-selective; pIC50 2.4; human; PMID 21059362)
Glycine Receptor (All subtypes) (subunit-specific, inhibition; α1β, α2β > α1, α2; PMID 18221374, 16805834)
glycine receptor α1 subunit [GLRA1] (channel blocker, non-selective; pIC50 5.1-6.2; human)
glycine receptor α2 subunit [GLRA2] (channel blocker, non-selective; pIC50 4.9-5.4; human)
glycine receptor α3 subunit [GLRA3] (channel blocker, non-selective; pIC50 5.7; human)
glycine receptor β subunit [GLRB] (channel blocker, non-selective; pIC50 5.6-6.7; human; when co-expressed with the α1 subunit)
glycine receptor β subunit [GLRB] (channel blocker, non-selective; pIC50 6.1-6.9; human; when co-expressed with the α2 subunit)
glycine receptor β subunit [GLRB] (channel blocker, non-selective; pIC50 6.3; human; when co-expressed with the α3 subunit)
PAF receptor [Ptafr] (antagonist; pKi 6.1-6.2; mouse; PMID 12570381, 12190325)